Palmitoyllipoteichoic acid (n=24), linked, D-alanine substituted (cpd15773) in ModelSEED biochemistry

formula C191H352N24O159P24, charge -24, mass 6268.0

Formed in:
- 24 ATP + 24 D-Alanine + Palmitoyllipoteichoic acid (n=24), linked, unsubstituted <=> 24 PPi + 24 AMP + 24 H+ + Palmitoyllipoteichoic acid (n=24), linked, D-alanine substituted (rxn10316)
Consumed in:
- 0.004866 Palmitoyllipoteichoic acid (n=24), linked, unsubstituted + 0.001122 Myristoyllipoteichoic acid (n=24), linked, unsubstituted + 0.001761 Stearoyllipoteichoic acid (n=24), linked, unsubstituted + 0.003687 Isoheptadecanoyllipoteichoic acid (n=24), linked, unsubstituted + 0.008667 Anteisoheptadecanoyllipoteichoic acid (n=24), linked, unsubstituted + 0.0005365 Isotetradecanoyllipoteichoic acid (n=24), linked, unsubstituted + 0.009356 Isopentadecanoyllipoteichoic acid (n=24), linked, unsubstituted + 0.01585 Anteisopentadecanoyllipoteichoic acid (n=24), linked, unsubstituted + 0.002264 Isohexadecanoyllipoteichoic acid (n=24), linked, unsubstituted + 0.002269 Palmitoyllipoteichoic acid (n=24), linked, glucose substituted + 0.0005201 Myristoyllipoteichoic acid (n=24), linked, glucose substituted + 0.0008257 Stearoyllipoteichoic acid (n=24), linked, glucose substituted + 0.001724 Isoheptadecanoyllipoteichoic acid (n=24), linked, glucose substituted + 0.004053 Anteisoheptadecanoyllipoteichoic acid (n=24), linked, glucose substituted + 0.0002488 Isotetradecanoyllipoteichoic acid (n=24), linked, glucose substituted + 0.00435 Isopentadecanoyllipoteichoic acid (n=24), linked, glucose substituted + 0.00737 Anteisopentadecanoyllipoteichoic acid (n=24), linked, glucose substituted + 0.001056 Isohexadecanoyllipoteichoic acid (n=24), linked, glucose substituted + 0.002032 Palmitoyllipoteichoic acid (n=24), linked, N-acetyl-D-glucosamine + 0.0004655 Myristoyllipoteichoic acid (n=24), linked, N-acetyl-D-glucosamine + 0.0007401 Stearoyllipoteichoic acid (n=24), linked, N-acetyl-D-glucosamine + 0.001545 Isoheptadecanoyllipoteichoic acid (n=24), linked, N-acetyl-D-glucosamine + 0.003631 Anteisoheptadecanoyllipoteichoic acid (n=24), linked, N-acetyl-D-glucosamine + 0.0002227 Isotetradecanoyllipoteichoic acid (n=24), linked, N-acetyl-D-glucosamine + 0.003895 Isopentadecanoyllipoteichoic acid (n=24), linked, N-acetyl-D-glucosamine + 0.006599 Anteisopentadecanoyllipoteichoic acid (n=24), linked, N-acetyl-D-glucosamine + 0.0009457 Isohexadecanoyllipoteichoic acid (n=24), linked, N-acetyl-D-glucosamine + 0.006441 Palmitoyllipoteichoic acid (n=24), linked, D-alanine substituted + 0.00148 Myristoyllipoteichoic acid (n=24), linked, D-alanine substituted + 0.002339 Stearoyllipoteichoic acid (n=24), linked, D-alanine substituted + 0.004889 Isoheptadecanoyllipoteichoic acid (n=24), linked, D-alanine substituted + 0.01149 Anteisoheptadecanoyllipoteichoic acid (n=24), linked, D-alanine substituted + 0.0007078 Isotetradecanoyllipoteichoic acid (n=24), linked, D-alanine substituted + 0.01236 Isopentadecanoyllipoteichoic acid (n=24), linked, D-alanine substituted + 0.02094 Anteisopentadecanoyllipoteichoic acid (n=24), linked, D-alanine substituted + 0.002997 Isohexadecanoyllipoteichoic acid (n=24), linked, D-alanine substituted <=> Lipoteichoic acid content (rxn10200)
- 5.32e-05 Palmitoyllipoteichoic acid (n=24), linked, D-alanine substituted + 5.37e-05 Myristoyllipoteichoic acid (n=24), linked, D-alanine substituted + 5.27e-05 Stearoyllipoteichoic acid (n=24), linked, D-alanine substituted <=> Unbranched, D-alanine lipoteichoic acid (rxn12480)